KRT78 (keratin 78)
Signalling relations curated in SPIKE. Organism: Homo sapiens.

Interacts with: BRK1 (Y2H) [PMID 17145710]; CDC42BPB (Y2H) [PMID 17145710, 17353931]; SIRT2 (Y2H) [PMID 17145710, 17353931]